# LRP12
Organism: Homo sapiens
Identifier: Q9Y561
Protein name: Low-density lipoprotein receptor-related protein 12

Regulation collected from pathway and interaction resources:
- SIGLEC7 (Sialic acid-binding Ig-like lectin 7) acts on LRP12 [Cellinker; PMID 32589946]
- Binding partners, no direction known: ACTN2 [HPRD, SPIKE; PMID 12809483, 17145710]; MYOT [HPRD, SPIKE; PMID 12809483, 17145710]; NMRK2 [HPRD, Lit-BM-17; PMID 12809483]; RACK1 [HPRD, Lit-BM-17, SPIKE; PMID 12809483, 17145710]; SNAPIN [HPRD, SPIKE; PMID 12809483, 17145710]; ZFYVE9 [HPRD, Lit-BM-17, SPIKE; PMID 12809483, 17145710]

Intercellular roles and location: adhesion, cell adhesion, cell surface, extracellular, intracellular, plasma membrane, plasma membrane transmembrane, receptor, transmembrane, transmembrane predicted